Cntd1 (MGI:MGI:1923965)
GO-CAM causal activity model. Organism: Mus musculus.

Annotated activities:
- Cntd1 acts causally upstream of or within reciprocal meiotic recombination (occurs in spermatocyte) [PMID 24891606]
- Cntd1 acts causally upstream of or within spermatogenesis [PMID 24891606]